Organism: Homo sapiens
Source: HGNC, mainclass

Members (5):
1. IGLON5, LSAMP, NEGR1, NTM, OPCML

Category: IgLON cell adhesion molecules